Thalian-diols (cpd28252) in ModelSEED biochemistry

formula C30H46OR4, charge 0; SMILES *C1C2=C(C(*)C(*)[C@]2(C)[C@H](C)CC/C=C(\C)CCC=C(C)C)[C@@]2(C)CC[C@H](O)C(C)(C)[C@@H]2C1*

MetaCyc Thalian-diols

Formed in:
- O2 + Thalianol + NADH-P-OR-NOP <=> H2O + NAD-P-OR-NOP + Thalian-diols (rxn25714, EC 1.14.13.-)
Consumed in:
- O2 + H+ + NADH-P-OR-NOP + Thalian-diols <=> 2 H2O + Desaturated-Thalian-diols + NAD-P-OR-NOP (rxn25723, EC 1.14.21.-)